MNXR149313: arsenite methyltransferase

Reaction: 2 S-adenosyl-L-homocysteine (MNXM1102167) + dimethylarsinous acid (MNXM17303) + 2 H(+) (MNXM1) + 3 glutathione (MNXM490899) + 2 an oxidized thioredoxin (MNXM729078) = 2 S-adenosyl-L-methionine (MNXM1363767) + 2 a reduced thioredoxin (MNXM741335) + arsenic triglutathione (MNXM819597) + H2O (WATER)
Mass and charge balanced.
EC numbers: 2.1.1.137 (arsenite methyltransferase)

The same reaction in each source database:
- MetaCyc 2.1.1.137-RXN: 2 S-adenosyl-L-methionine + arsenic triglutathione + H2O + 2 a reduced thioredoxin => dimethylarsinous acid + 2 S-adenosyl-L-homocysteine + 3 glutathione + 2 an oxidized thioredoxin + 2 H+
